ZNF584: pathway-derived functional interactions
Reactome functional interaction network. Organism: Homo sapiens.

ZNF584 is acted on by [expression control] SREBF1.